Text mining of the figure suggests these Homo sapiens genes: PSENEN, APP, NCSTN, PSEN2, PSEN1, NDUFS7, NDUFA9, NDUFS8, SDHA, MAPT, SNCAIP, LRRK2, NDUFV2, SNCA, PINK1, HTRA2, PARK7

Caption: Human Disease Phenome construction. A bipartite graph was constructed, linking diseases to pathways. Each CUI consists of multiple genes, which are enriched in KEGG pathways (p < = 0.0001). One CUI can link to multiple pathways, and one pathway can be linked to multiple CUIs
Paper: Pathway networks generated from human disease phenome. Ann G. Cirincione, et al. BMC Med Genomics. 2018;11(Suppl 3):75. PMC6156841, Fig. 1
Pathway figure: Human Disease Phenome construction
